InsP3 dependent Calcium Release (Virtual Cell model, repository virtualcell/vcdb)

Fink, C.C., B. Slepchenko, I.I. Moraru, J. Schaff, J. Watras, and L.M. Loew. 1999. Morphological control of inositol-1,4,5-trisphosphate-dependent signals. Journal of Cell Biology. 147:929-935.
Fink, C.C., B. Slepchenko, I.I. Moraru, J. Watras, J. Schaff, and L.M. Loew. 2000. An image-based model of calcium waves in differentiated neuroblastoma cells. Biophysical Journal. 79:163-183.

Compartments: extracellular; cytosol; er; plasmaMembrane; erMembrane

Species
- Calcium [cytosol]: symbol Ca; initial 0.05
- IP3: in cytosol; initial 0.161
- Calcium [extracellular]: symbol Ca_ec; initial 0
- CalciumBufferUnbound: symbol Buffer; in cytosol; initial 447.761
- CalciumBufferBound: symbol BufferCa; in cytosol; initial 2.23881
- Fura2_unbound: symbol Fura2; in cytosol; initial 62.069
- Fura2_bound: symbol Fura2Ca; in cytosol; initial 12.931
- Calcium [er]: symbol Ca_ER; initial 400.01
- IP3ReceptorCalciumActivationSiteUnbound: symbol Ract; in erMembrane; initial 9.056
- IP3ReceptorCalciumActivationSiteBound: symbol RactCa; in erMembrane; initial 2.264
- IP3ReceptorCalciumInhibitionSiteUnbound: symbol Rinh; in erMembrane; initial 7.7825
- IP3ReceptorCalciumInhibitionSiteBound: symbol RinhCa; in erMembrane; initial 3.5375
- SERCA: symbol serca; in erMembrane; initial 35.38
- ERdistribution: symbol ER_erMembrane; in erMembrane; initial 2

Reactions
1. ReactionStep_3: Calcium [cytosol] + Fura2_unbound <=> Fura2_bound
   rate = (((Kf * Ca) * Fura2) - (Kr * Fura2Ca))
   with Kf = 1000 s-1.uM-1, Kr = (1000.0 * Kd) s-1, Kd = 0.24 uM.s-1
   in cytosol
2. ReactionStep_1: Calcium [cytosol] + IP3ReceptorCalciumActivationSiteUnbound <=> IP3ReceptorCalciumActivationSiteBound
   rate = (((Kf * Ca) * Ract) - (Kr * RactCa))
   with Kf = 1000 s-1.uM-1, Kr = (1000.0 * dact) s-1, dact = 0.2 molecules.um-2.s-1
   in erMembrane
3. ReactionStep_4: IP3 => (nothing)
   rate = (K_degr * (IP3 - IP3_basal))
   with IP3_basal = 0.16 uM, K_degr = 0.16 s-1
   in cytosol
4. ReactionStep_0: Calcium [cytosol] + CalciumBufferUnbound <=> CalciumBufferBound
   rate = (((Kf * Ca) * Buffer) - (Kr * BufferCa))
   with Kf = 10000 s-1.uM-1, Kr = (10000.0 * K) s-1, K = 10 uM.s-1
   in cytosol
5. ReactionStep_2: Calcium [cytosol] + IP3ReceptorCalciumInhibitionSiteUnbound <=> IP3ReceptorCalciumInhibitionSiteBound
   rate = (((Kon * Ca) * Rinh) - (Kr * RinhCa))
   with Kon = 2.1 s-1.uM-1, Kr = (Kon * dinh) s-1, dinh = 0.11 1
   in erMembrane
6. ReactionStep_5: (nothing) => IP3
   rate = (Js * exp( - (t * k0)))
   with k0 = 0.411 s-1, Js = 9.14 molecules.um-2.s-1
   in plasmaMembrane
7. FluxStep_2: Calcium [cytosol] <=> Calcium [er]
   modifier: ERdistribution
   rate = - (ER_erMembrane * (Ca_ER - Ca) * vL)
   with vL = 3.16e-05 um3.molecules-1.s-1
   in erMembrane
8. FluxStep_1: Calcium [cytosol] <=> Calcium [er]
   modifiers: ERdistribution (raises the rate), SERCA (raises the rate)
   rate = (ER_erMembrane * serca * vP * Ca * Ca / ((kP * kP) + (Ca * Ca)))
   with kP = 0.27, vP = 0.0664 1.0E-33 m2.mol.item-2.s-1
   in erMembrane
9. FluxStep_0: Calcium [cytosol] <=> Calcium [er]
   modifiers: ERdistribution, IP3ReceptorCalciumActivationSiteBound, IP3ReceptorCalciumActivationSiteUnbound, IP3, IP3ReceptorCalciumInhibitionSiteUnbound, IP3ReceptorCalciumInhibitionSiteBound
   rate = - (0.25 * ER_erMembrane * (RactCa + Ract) * (Ca_ER - Ca) * pow((IP3 * RactCa * Rinh / (IP3 + dI) / (RactCa + Ract) / (RinhCa + Rinh)),3.0) * singleChanFlux)
   with singleChanFlux = 4.69 1.0E-30 m5.item-2.s-1, dI = 0.8 uM
   in erMembrane
10. FluxStep_3: Calcium [extracellular] <=> Calcium [cytosol]
   rate = - ((Ca - CaThresh) * (Ca > CaThresh) * pumpRate)
   with pumpRate = 11 um.s-1, CaThresh = 0.2 uM
   in plasmaMembrane